Data on one enzyme class from the literature (BRENDA) (part 6 of 6)
Reaction: ATP + L-proline + tRNAPro = AMP + diphosphate + L-prolyl-tRNAPro

Purification:
- 2 forms: a free form and a form noncovalently associated with glutamyl-tRNA synthetase; Rattus norvegicus [Ting 1992]
- amylose bead column chromatography, heparin column chromatography, and Superdex 200 gel filtration; Plasmodium falciparum [Jain 2014]
- DEAE-Sepharose column chromatography and Ni-NTA agarose column chromatography; Enterococcus faecalis [Boyarshin 2017]
- glutathione Sepharose column chromatography; Mus musculus [Lee 2016a]
- His Trap column chromatography and Superdex 75 gel filtration; Plasmodium falciparum [Hewitt 2017]
- Ni-NTA affinity column chromatography and Superdex 200 gel filtration; Homo sapiens [Son 2013]
- Ni-NTA column chromatography; Arabidopsis thaliana [Lee 2016b]
- Ni-NTA column chromatography and Superdex 75 gel filtration; Giardia intestinalis [Larson 2012]
- recombinant enzyme from Escherichia coli; Methanocaldococcus jannaschii [Burke 2001]
- recombinant enzyme from Escherichia coli strain M15 by ammonium sulfate fractionation and anion exchange chromatography; Enterococcus faecalis [Crepin 2006]
- recombinant from Escherichia coli; Methanocaldococcus jannaschii [Jacquin-Becker 2002]
- recombinant His-tagged enzyme from Escherichia coli; Methanothermobacter thermautotrophicus [Kamtekar 2003]
- recombinant His-tagged enzyme from Escherichia coli strain BL21(DE3) by nickel affinity chromatography; Rhodopseudomonas palustris [Crepin 2006]
- recombinant His-tagged enzyme from expression in Escherichia coli; Methanocaldococcus jannaschii [Kamtekar 2003]
- recombinant His-tagged enzyme from overexpression in Escherichia coli; Thermus thermophilus, Escherichia coli, Saccharomyces cerevisiae, Methanothermobacter thermautotrophicus, Rhodopseudomonas palustris, Acetoanaerobium sticklandii, Methanocaldococcus jannaschii, Deinococcus radiodurans, Borreliella burgdorferi, Aquifex aeolicus, Magnetospirillum magnetotacticum, Novosphingobium aromaticivorans, Cytophaga hutchinsonii [Ahel 2002]
- recombinant His-tagged wild-type and C-terminally truncated enzymes from overexpressing Escherichia coli; Methanocaldococcus jannaschii [Ambrogelly 2002]
- recombinant His6-tagged ProRS from Escherichia coli strain BL21(DE3) by anion exchange chromatography, gel filtration, and ultrafiltration, co-purification of ProRS and leucyl-tRNA synthetase, LeuRS, overview; Methanothermobacter thermautotrophicus [Praetorius-Ibba 2007]
- recombinant tagged wild-type and mutant enzymes from Escherichia coli strain Escherichia coli BL21-CodonPlus (DE3)-RIPL by affinity chromatography and gel filtration; Homo sapiens, Mus musculus [Lee 2016a]
- Talon cobalt affinity resin column chromatography; Escherichia coli [Sanford 2012, Bartholow 2014, Kumar 2012]
- Talon cobalt affinity resin column chromatography, and gel filtration; Escherichia coli [Johnson 2013]

Application:
- drug development (aminoacyl-tRNA synthetases are attractive targets for the discovery of antibacterial agents); Mycolicibacterium smegmatis [Ravishankar 2016]
- pharmacology (enzyme is a target for design of antibiotics targeting the editing active site since eukaryotic enzyme types are not able to edit misactivated alanine on tRNAPro); Escherichia coli [Beuning 2001]

Enzyme: EC 6.1.1.15: proline-tRNA ligase.
Names used:
- cf. EC 6.1.1.17; Homo sapiens [Jia 2008]
- bifunctional aminoacyl-tRNA synthetase (UniProt); Homo sapiens, Mus musculus [Lee 2016a]
- bifunctional glutamate/proline-tRNA ligase (UniProt); Homo sapiens, Mus musculus [Lee 2016a]
- class II prolyl-tRNA synthetase; Escherichia coli, Saccharomyces cerevisiae, Methanothermobacter thermautotrophicus, Methanocaldococcus jannaschii, Methanococcus maripaludis, Deinococcus radiodurans, Homo sapiens [Hati 2006, Zhang 2006, An 2008]
- class II ProRS; Deinococcus radiodurans [Zhang 2006]
- dual-specificity prolyl-cysteinyl-tRNA synthetase (misleading); Giardia intestinalis [Bunjun 2000]
- dual-specificity prolyl-tRNA synthetase (misleading); Methanococcus maripaludis [Stathopoulos 2001b]
- EPRS; Homo sapiens, Mus musculus [Keller 2012, Young 2016, Lee 2016a]
- Global RNA synthesis factor; Thermus thermophilus, Escherichia coli, Homo sapiens, Candida albicans, Giardia intestinalis, Methanocaldococcus jannaschii, Methanococcus maripaludis, Oryctolagus cuniculus, Cricetulus griseus, Saccharomyces cerevisiae, Methanothermobacter thermautotrophicus, Rhodopseudomonas palustris, Acetoanaerobium sticklandii, Deinococcus radiodurans, Borreliella burgdorferi, Aquifex aeolicus, Magnetospirillum magnetotacticum, Novosphingobium aromaticivorans, Cytophaga hutchinsonii [Yaremchuk 2000a, Wong 2002, Yu 2001, Yaremchuk 2000b, Jacquin-Becker 2002, Norcum 1999, Nathanson 2000, Beuning 2001, Ahel 2002, Ambrogelly 2002, Yaremchuk 2001, Kamtekar 2003, Cusack 1998]
- GluProRS; Oryctolagus cuniculus [Norcum 1999]
- glutamyl-/prolyl-tRNA synthetase; Oryctolagus cuniculus [Norcum 1999]
- glutamyl-prolyl tRNA synthetase; Homo sapiens, Mus musculus [Jia 2008, Keller 2012, Lee 2016a]
- glutamyl-prolyl-tRNA synthetase; Mus musculus [Young 2016]
- MSMEG_2621; Mycolicibacterium smegmatis [Ravishankar 2016]
- Pro-tRNA synthetase; Thermus thermophilus, Escherichia coli, Homo sapiens, Candida albicans, Giardia intestinalis, Methanocaldococcus jannaschii, Methanococcus maripaludis, Oryctolagus cuniculus, Cricetulus griseus, Saccharomyces cerevisiae, Methanothermobacter thermautotrophicus, Rhodopseudomonas palustris, Acetoanaerobium sticklandii, Deinococcus radiodurans, Borreliella burgdorferi, Aquifex aeolicus, Magnetospirillum magnetotacticum, Novosphingobium aromaticivorans, Cytophaga hutchinsonii [Yaremchuk 2000a, Wong 2002, Yu 2001, Yaremchuk 2000b, Jacquin-Becker 2002, Norcum 1999, Nathanson 2000, Beuning 2001, Ahel 2002, Ambrogelly 2002, Yaremchuk 2001, Kamtekar 2003, Cusack 1998]
- ProCysRS; Methanococcus maripaludis, Giardia intestinalis [Stathopoulos 2001b, Bunjun 2000]
- ProCysRS (misleading); Methanocaldococcus jannaschii [Stathopoulos 2001a]
- Proline translase; Thermus thermophilus, Escherichia coli, Homo sapiens, Candida albicans, Giardia intestinalis, Methanocaldococcus jannaschii, Methanococcus maripaludis, Oryctolagus cuniculus, Cricetulus griseus, Saccharomyces cerevisiae, Methanothermobacter thermautotrophicus, Rhodopseudomonas palustris, Acetoanaerobium sticklandii, Deinococcus radiodurans, Borreliella burgdorferi, Aquifex aeolicus, Magnetospirillum magnetotacticum, Novosphingobium aromaticivorans, Cytophaga hutchinsonii [Yaremchuk 2000a, Wong 2002, Yu 2001, Yaremchuk 2000b, Jacquin-Becker 2002, Norcum 1999, Nathanson 2000, Beuning 2001, Ahel 2002, Ambrogelly 2002, Yaremchuk 2001, Kamtekar 2003, Cusack 1998]
- Proline--tRNA ligase; Thermus thermophilus, Escherichia coli, Homo sapiens, Candida albicans, Giardia intestinalis, Methanocaldococcus jannaschii, Methanococcus maripaludis, Oryctolagus cuniculus, Cricetulus griseus, Saccharomyces cerevisiae, Methanothermobacter thermautotrophicus, Rhodopseudomonas palustris, Acetoanaerobium sticklandii, Deinococcus radiodurans, Borreliella burgdorferi, Aquifex aeolicus, Magnetospirillum magnetotacticum, Novosphingobium aromaticivorans, Cytophaga hutchinsonii [Yaremchuk 2000a, Wong 2002, Yu 2001, Yaremchuk 2000b, Jacquin-Becker 2002, Norcum 1999, Nathanson 2000, Beuning 2001, Ahel 2002, Ambrogelly 2002, Yaremchuk 2001, Kamtekar 2003, Cusack 1998]
- proline/cysteine-tRNA ligase (misleading); Methanocaldococcus jannaschii [Stathopoulos 2001a]
- Prolyl RNA synthetase; Thermus thermophilus, Escherichia coli, Homo sapiens, Candida albicans, Giardia intestinalis, Methanocaldococcus jannaschii, Methanococcus maripaludis, Oryctolagus cuniculus, Cricetulus griseus, Saccharomyces cerevisiae, Methanothermobacter thermautotrophicus, Rhodopseudomonas palustris, Acetoanaerobium sticklandii, Deinococcus radiodurans, Borreliella burgdorferi, Aquifex aeolicus, Magnetospirillum magnetotacticum, Novosphingobium aromaticivorans, Cytophaga hutchinsonii [Yaremchuk 2000a, Wong 2002, Yu 2001, Yaremchuk 2000b, Jacquin-Becker 2002, Norcum 1999, Nathanson 2000, Beuning 2001, Ahel 2002, Ambrogelly 2002, Yaremchuk 2001, Kamtekar 2003, Cusack 1998]
- prolyl tRNA synthetase; Homo sapiens [Keller 2012]
- prolyl-cysteinyl-tRNA synthetase (misleading); Methanocaldococcus jannaschii [Stathopoulos 2001a]
- Prolyl-transfer ribonucleate synthetase; Thermus thermophilus, Escherichia coli, Homo sapiens, Candida albicans, Giardia intestinalis, Methanocaldococcus jannaschii, Methanococcus maripaludis, Oryctolagus cuniculus, Cricetulus griseus, Saccharomyces cerevisiae, Methanothermobacter thermautotrophicus, Rhodopseudomonas palustris, Acetoanaerobium sticklandii, Deinococcus radiodurans, Borreliella burgdorferi, Aquifex aeolicus, Magnetospirillum magnetotacticum, Novosphingobium aromaticivorans, Cytophaga hutchinsonii [Yaremchuk 2000a, Wong 2002, Yu 2001, Yaremchuk 2000b, Jacquin-Becker 2002, Norcum 1999, Nathanson 2000, Beuning 2001, Ahel 2002, Ambrogelly 2002, Yaremchuk 2001, Kamtekar 2003, Cusack 1998]
- Prolyl-transfer ribonucleic acid synthetase; Thermus thermophilus, Escherichia coli, Homo sapiens, Candida albicans, Giardia intestinalis, Methanocaldococcus jannaschii, Methanococcus maripaludis, Oryctolagus cuniculus, Cricetulus griseus, Saccharomyces cerevisiae, Methanothermobacter thermautotrophicus, Rhodopseudomonas palustris, Acetoanaerobium sticklandii, Deinococcus radiodurans, Borreliella burgdorferi, Aquifex aeolicus, Magnetospirillum magnetotacticum, Novosphingobium aromaticivorans, Cytophaga hutchinsonii [Yaremchuk 2000a, Wong 2002, Yu 2001, Yaremchuk 2000b, Jacquin-Becker 2002, Norcum 1999, Nathanson 2000, Beuning 2001, Ahel 2002, Ambrogelly 2002, Yaremchuk 2001, Kamtekar 2003, Cusack 1998]
- Prolyl-transfer RNA synthetase; Thermus thermophilus, Escherichia coli, Homo sapiens, Candida albicans, Giardia intestinalis, Methanocaldococcus jannaschii, Methanococcus maripaludis, Oryctolagus cuniculus, Cricetulus griseus, Saccharomyces cerevisiae, Methanothermobacter thermautotrophicus, Rhodopseudomonas palustris, Acetoanaerobium sticklandii, Deinococcus radiodurans, Borreliella burgdorferi, Aquifex aeolicus, Magnetospirillum magnetotacticum, Novosphingobium aromaticivorans, Cytophaga hutchinsonii [Yaremchuk 2000a, Wong 2002, Yu 2001, Yaremchuk 2000b, Jacquin-Becker 2002, Norcum 1999, Nathanson 2000, Beuning 2001, Ahel 2002, Ambrogelly 2002, Yaremchuk 2001, Kamtekar 2003, Cusack 1998]
- Prolyl-tRNA synthetase; Thermus thermophilus, Escherichia coli, Homo sapiens, Candida albicans, Giardia intestinalis, Methanocaldococcus jannaschii, Methanococcus maripaludis, Oryctolagus cuniculus, Cricetulus griseus, Saccharomyces cerevisiae, Methanothermobacter thermautotrophicus, Rhodopseudomonas palustris, Acetoanaerobium sticklandii, Deinococcus radiodurans, Borreliella burgdorferi, Aquifex aeolicus, Magnetospirillum magnetotacticum, Novosphingobium aromaticivorans, Cytophaga hutchinsonii, Enterococcus faecalis, Methanopyrus kandleri, Plasmodium falciparum, Arabidopsis thaliana, Mycolicibacterium smegmatis, Toxoplasma gondii [Yaremchuk 2000a, Wong 2002, Yu 2001, Yaremchuk 2000b, Jacquin-Becker 2002, Norcum 1999, Nathanson 2000, Beuning 2001, Ahel 2002, Ambrogelly 2002, Yaremchuk 2001, Kamtekar 2003, Cusack 1998, Hati 2006, Praetorius-Ibba 2007, Zhang 2006, Crepin 2006, Burke 2008, Splan 2008, Koehrer 2008, Larson 2012, Son 2013, Sanford 2012, Johnson 2013, Bartholow 2014]
- Prolyl-tRNA synthetase; further papers [Kumar 2012, Lipman 2002b, Saravanan Prabhu 2012, Hewitt 2017, Adachi 2017, Boyarshin 2017, Jain 2014, Lee 2016b, Ravishankar 2016, Jain 2015]
- ProRS; Thermus thermophilus, Escherichia coli, Homo sapiens, Candida albicans, Giardia intestinalis, Methanocaldococcus jannaschii, Methanococcus maripaludis, Oryctolagus cuniculus, Cricetulus griseus, Saccharomyces cerevisiae, Methanothermobacter thermautotrophicus, Rhodopseudomonas palustris, Acetoanaerobium sticklandii, Deinococcus radiodurans, Borreliella burgdorferi, Aquifex aeolicus, Magnetospirillum magnetotacticum, Novosphingobium aromaticivorans, Cytophaga hutchinsonii, Enterococcus faecalis, Methanopyrus kandleri, Aeropyrum pernix, Plasmodium falciparum, Mycolicibacterium smegmatis [Yaremchuk 2000a, Wong 2002, Yu 2001, Yaremchuk 2000b, Jacquin-Becker 2002, Norcum 1999, Nathanson 2000, Burke 2001, Beuning 2001, Ahel 2002, Ambrogelly 2002, Yaremchuk 2001, Kamtekar 2003, Cusack 1998, Hati 2006, Praetorius-Ibba 2007, Zhang 2006, Crepin 2006, Burke 2008, Splan 2008, Koehrer 2008, Larson 2012, Sanford 2012, Johnson 2013, Bartholow 2014]
- ProRS; further papers [Feng 2002, Kumar 2012, Lipman 2002b, Saravanan Prabhu 2012, Keller 2012, Yokozawa 2003, Hewitt 2017, Boyarshin 2017, Ravishankar 2016]
- ProRS-Cyt (isozyme); Arabidopsis thaliana [Lee 2016b]
- ProRS-Org (isozyme); Arabidopsis thaliana [Lee 2016b]
- ProRSTT; Thermus thermophilus [Yaremchuk 2000a, Yaremchuk 2000b, Yaremchuk 2001, Cusack 1998]
- proS; Mycolicibacterium smegmatis [Ravishankar 2016]
- PRS; Homo sapiens, Plasmodium falciparum, Toxoplasma gondii [Son 2013, Adachi 2017, Jain 2014, Jain 2015]

References:
[Ting 1992] Ting, S.M.; Bogner, P.; Dignam, J.D. Isolation of prolyl-tRNA synthetase as a free form and as a form associated with glutamyl-tRNA synthetase (1992), J. Biol. Chem., 267, 17701-17709.
[Yaremchuk 2000a] Yaremchuk, A.; Kriklivyi, I.; Cusack, S.; Tukalo, M. Improved crystals of Thermus thermophilus prolyl-tRNA synthetase complexed with cognate tRNA obtained by crystallization from precipitate (2000), Acta Crystallogr. Sect. D, 56, 197-199.
[Stathopoulos 2001a] Stathopoulos, C.; Jacquin-Becker, C.; Becker, H.D.; Li, T.; Ambrogelly, A.; Longman, R.; Soll, D. Methanococcus jannaschii prolyl-cysteinyl-tRNA synthetase possesses overlapping amino acid binding sites (2001), Biochemistry, 40, 46-52.
[Wong 2002] Wong, F.C.; Beuning, P.J.; Nagan, M.; Shiba, K.; Musier-Forsyth, K. Functional role of the prokaryotic proline-tRNA synthetase insertion domain in amino acid editing (2002), Biochemistry, 41, 7108-7115.
[Yu 2001] Yu, X.Y.; Hill, J.M.; Yu, G.; Yang, Y.; Kluge, A.F.; Keith, D.; Finn, J.; Gallant, P.; Silverman, J.; Lim, A. A series of quinoline analogues as potent inhibitors of C. albicans prolyl tRNA synthetase (2001), Bioorg. Med. Chem. Lett., 11, 541-544.
[Yaremchuk 2000b] Yaremchuk, A.; Cusack, S.; Tukalo, M. Crystal structure of a eukaryote/archaeon-like protyl-tRNA synthetase and its complex with tRNAPro(CGG) (2000), EMBO J., 19, 4745-4758.
[Jacquin-Becker 2002] Jacquin-Becker, C.; Ahel, I.; Ambrogelly, A.; Ruan, B.; Soll, D.; Stathopoulos, C. Cysteinyl-tRNA formation and prolyl-tRNA synthetase (2002), FEBS Lett., 514, 34-36.
[Norcum 1999] Norcum, M.T.; Dignam, J.D. Immunoelectron microscopic localization of glutamyl-/prolyl-tRNA synthetase within the eukaryotic multisynthetase complex (1999), J. Biol. Chem., 274, 12205-12208.
[Nathanson 2000] Nathanson, L.; Deutscher, M.P. Active aminoacyl-tRNA synthetases are present in nuclei as a high molecular weight multienzyme complex (2000), J. Biol. Chem., 275, 31559-31562.
[Burke 2001] Burke, B.; Lipman, R.S.A.; Shiba, K.; Musier-Forsyth, K.; Hou, Y.M. Divergent adaptation of tRNA recognition by Methanococcus jannaschii prolyl-tRNA synthetase (2001), J. Biol. Chem., 276, 20286-20291.
[Beuning 2001] Beuning, P.J.; Musier-Forsyth, K. Species-specific differences in amino acid editing by class II prolyl-tRNA synthetase (2001), J. Biol. Chem., 276, 30779-30785.
[Ahel 2002] Ahel, I.; Stathopoulos, C.; Ambrogelly, A.; Sauerwald, A.; Toogood, H.; Hartsch, T.; Soll, D. Cysteine activation is an inherent in vitro property of prolyl-tRNA synthetases (2002), J. Biol. Chem., 277, 34743-34748.
[Ambrogelly 2002] Ambrogelly, A.; Ahel, I.; Polycarpo, C.; Bunjun-Srihari, S.; Krett, B.; Jacquin-Becker, C.; Ruan, B.; Kohrer, C.; Stathopoulos, C.; RajBhandary, U.L.; Soll, D. Methanocaldococcus jannaschii prolyl-tRNA synthetase charges tRNA(Pro) with cysteine (2002), J. Biol. Chem., 277, 34749-34754.
[Yaremchuk 2001] Yaremchuk, A.; Tukalo, M.; Grotli, M.; Cusack, S. A succession of substrate induced conformational changes ensures the amino acid specificity of Thermus thermophilus prolyl-tRNA synthetase: comparison with histidyl-tRNA synthetase (2001), J. Mol. Biol., 309, 989-1002.
[Kamtekar 2003] Kamtekar, S.; Kennedy, W.D.; Wang, J.; Stathopoulos, C.; Soll, D.; Steitz, T.A. The structural basis of cysteine aminoacylation of tRNAPro by prolyl-tRNA synthetases (2003), Proc. Natl. Acad. Sci. USA, 100, 1673-1678.
[Stathopoulos 2001b] Stathopoulos, C.; Kim, W.; Li, T.; Anderson, I.; Deutsch, B.; Palioura, S.; Whitman, W.; Soll, D. Cysteinyl-tRNA synthetase is not essential for viability of the archaeon Methanococcus maripaludis (2001), Proc. Natl. Acad. Sci. USA, 98, 14292-14297.
[Cusack 1998] Cusack, S.; Yaremchuk, A.; Krikliviy, I.; Tukalo, M. tRNAPro anticodon recognition by Thermus thermophilus prolyl-tRNA synthetase (1998), Structure, 6, 101-108.
[Hati 2006] Hati, S.; Ziervogel, B.; Sternjohn, J.; Wong, F.C.; Nagan, M.C.; Rosen, A.E.; Siliciano, P.G.; Chihade, J.W.; Musier-Forsyth, K. Pre-transfer editing by class II prolyl-tRNA synthetase: role of aminoacylation active site in 'selective release' of noncognate amino acids (2006), J. Biol. Chem., 281, 27862-27872.
[Praetorius-Ibba 2007] Praetorius-Ibba, M.; Hausmann, C.D.; Paras, M.; Rogers, T.E.; Ibba, M. Functional association between three archaeal aminoacyl-tRNA synthetases (2007), J. Biol. Chem., 282, 3680-3687.
[Zhang 2006] Zhang, C.M.; Perona, J.J.; Ryu, K.; Francklyn, C.; Hou, Y.M. Distinct kinetic mechanisms of the two classes of aminoacyl-tRNA synthetases (2006), J. Mol. Biol., 361, 300-311.
[Crepin 2006] Crepin, T.; Yaremchuk, A.; Tukalo, M.; Cusack, S. Structures of two bacterial prolyl-tRNA synthetases with and without a cis-editing domain (2006), Structure, 14, 1511-1525.
[Burke 2008] Burke, B.; An, S.; Musier-Forsyth, K. Functional guanine-arginine interaction between tRNAPro and prolyl-tRNA synthetase that couples binding and catalysis (2008), Biochim. Biophys. Acta, 1784, 1222-1225.
[Splan 2008] Splan, K.E.; Ignatov, M.E.; Musier-Forsyth, K. Transfer RNA modulates the editing mechanism used by class II prolyl-tRNA synthetase (2008), J. Biol. Chem., 283, 7128-7134.
[Koehrer 2008] Koehrer, C.; Rajbhandary, U.L. The many applications of acid urea polyacrylamide gel electrophoresis to studies of tRNAs and aminoacyl-tRNA synthetases (2008), Methods, 44, 129-138.
[Jia 2008] Jia, J.; Arif, A.; Ray, P.S.; Fox, P.L. WHEP domains direct noncanonical function of glutamyl-prolyl tRNA synthetase in translational control of gene expression (2008), Mol. Cell, 29, 679-690.
[An 2008] An, S.; Barany, G.; Musier-Forsyth, K. Evolution of acceptor stem tRNA recognition by class II prolyl-tRNA synthetase (2008), Nucleic Acids Res., 36, 2514-2521.
[Larson 2012] Larson, E.T.; Kim, J.E.; Napuli, A.J.; Verlinde, C.L.; Fan, E.; Zucker, F.H.; Van Voorhis, W.C.; Buckner, F.S.; Hol, W.G.; Merritt, E.A. Structure of the prolyl-tRNA synthetase from the eukaryotic pathogen Giardia lamblia (2012), Acta Crystallogr. Sect. D, 68, 1194-1200.
[Son 2013] Son, J.; Lee, E.H.; Park, M.; Kim, J.H.; Kim, J.; Kim, S.; Jeon, Y.H.; Hwang, K.Y. Conformational changes in human prolyl-tRNA synthetase upon binding of the substrates proline and ATP and the inhibitor halofuginone (2013), Acta Crystallogr. Sect. D, 69, 2136-2145.
[Sanford 2012] Sanford, B.; Cao, B.; Johnson, J.M.; Zimmerman, K.; Strom, A.M.; Mueller, R.M.; Bhattacharyya, S.; Musier-Forsyth, K.; Hati, S. Role of coupled dynamics in the catalytic activity of prokaryotic-like prolyl-tRNA synthetases (2012), Biochemistry, 51, 2146-2156.
[Johnson 2013] Johnson, J.M.; Sanford, B.L.; Strom, A.M.; Tadayon, S.N.; Lehman, B.P.; Zirbes, A.M.; Bhattacharyya, S.; Musier-Forsyth, K.; Hati, S. Multiple pathways promote dynamical coupling between catalytic domains in Escherichia coli prolyl-tRNA synthetase (2013), Biochemistry, 52, 4399-4412.
[Bartholow 2014] Bartholow, T.G.; Sanford, B.L.; Cao, B.; Schmit, H.L.; Johnson, J.M.; Meitzner, J.; Bhattacharyya, S.; Musier-Forsyth, K.; Hati, S. Strictly conserved lysine of prolyl-tRNA synthetase editing domain facilitates binding and positioning of misacylated tRNAPro (2014), Biochemistry, 53, 1059-1068.
[Feng 2002] Feng, L.; Stathopoulos, C.; Ahel, I.; Mitra, A.; Tumbula-Hansen, D., Hartsch, T.; Söll, D. Aminoacyl-tRNA formation in the extreme thermophile Thermus thermophilus (2002), Extremophiles, 6, 167-174.
[Kumar 2012] Kumar, S.; Das, M.; Hadad, C.M.; Musier-Forsyth, K. Substrate specificity of bacterial prolyl-tRNA synthetase editing domain is controlled by a tunable hydrophobic pocket (2012), J. Biol. Chem., 287, 3175-3184.
[Lipman 2002b] Lipman, R.S.; Beuning, P.J.; Musier-Forsyth, K.; Hou, Y.M. Amino acid activation of a dual-specificity tRNA synthetase is independent of tRNA (2002), J. Mol. Biol., 316, 421-427.
[Saravanan Prabhu 2012] Saravanan Prabhu, N.; Ayyadurai, N.; Deepankumar, K.; Chung, T.; Lim, D.; Yun, H. Reassignment of sense codons: Designing and docking of proline analogs for Escherichia coli prolyl-tRNA synthetase to expand the genetic code (2012), J. Mol. Catal. B, 78, 57-64.
[Keller 2012] Keller, T.L.; Zocco, D.; Sundrud, M.S.; Hendrick, M.; Edenius, M.; Yum, J.; Kim, Y.J.; Lee, H.K.; Cortese, J.F.; Wirth, D.F.; Dignam, J.D.; Rao, A.; Yeo, C.Y.; Mazitschek, R.; Whitman, M. Halofuginone and other febrifugine derivatives inhibit prolyl-tRNA synthetase (2012), Nat. Chem. Biol., 8, 311-317.
[Yokozawa 2003] Yokozawa, J.; Okamoto, K.; Kawarabayasi, Y.; Kuno, A.; Hasegawa, T. Molecular recognition of proline tRNA by prolyl-tRNA synthetase from hyperthermophilic archaeon, Aeropyrum pernix K1 (2003), Nucleic Acids Res. Suppl., 2003, 247-248.
[Bunjun 2000] Bunjun, S.; Stathopoulos, C.; Graham, D.; Min, B.; Kitabatake, M.; Wang, A.L.; Wang, C.C.; Vivarès, C.P.; Weiss, L.M.; Söll, D. A dual-specificity aminoacyl-tRNA synthetase in the deep-rooted eukaryote Giardia lamblia (2000), Proc. Natl. Acad. Sci. USA, 97, 12997-13002.
[Hewitt 2017] Hewitt, S.N.; Dranow, D.M.; Horst, B.G.; Abendroth, J.A.; Forte, B.; Hallyburton, I.; Jansen, C.; Baragana, B.; Choi, R.; Rivas, K.L.; Hulverson, M.A.; Dumais, M.; Edwards, T.E.; Lorimer, D.D.; Fairlamb, A.H.; Gray, D.W.; Read, K.D.; Lehane, A.M.; Kirk, K.; Myler, P.J.; Wernimont, A.; Walpole, C.; Stacy, R.; Bar, B.a.r.r. Biochemical and Structural characterization of selective allosteric inhibitors of the Plasmodium falciparum drug target, prolyl-tRNA-synthetase (2017), ACS Infect. Dis., 3, 34-44 .
[Adachi 2017] Adachi, R.; Okada, K.; Skene, R.; Ogawa, K.; Miwa, M.; Tsuchinaga, K.; Ohkubo, S.; Henta, T.; Kawamoto, T. Discovery of a novel prolyl-tRNA synthetase inhibitor and elucidation of its binding mode to the ATP site in complex with L-proline (2017), Biochem. Biophys. Res. Commun., 488, 393-399 .
[Young 2016] Young, S.K.; Baird, T.D.; Wek, R.C. Translation regulation of the glutamyl-prolyl-tRNA synthetase gene EPRS through bypass of upstream open reading frames with noncanonical initiation codons (2016), J. Biol. Chem., 291, 10824-10835 .
[Boyarshin 2017] Boyarshin, K.S.; Priss, A.E.; Rayevskiy, A.V.; Ilchenko, M.M.; Dubey, I.Y.; Kriklivyi, I.A.; Yaremchuk, A.D.; Tukalo, M.A. A new mechanism of post-transfer editing by aminoacyl-tRNA synthetases catalysis of hydrolytic reaction by bacterial-type prolyl-tRNA synthetase (2017), J. Biomol. Struct. Dyn., 35, 669-682 .
[Jain 2014] Jain, V.; Kikuchi, H.; Oshima, Y.; Sharma, A.; Yogavel, M. Structural and functional analysis of the anti-malarial drug target prolyl-tRNA synthetase (2014), J. Struct. Funct. Genomics, 15, 181-190 .
[Lee 2016a] Lee, E.Y.; Lee, H.C.; Kim, H.K.; Jang, S.Y.; Park, S.J.; Kim, Y.H.; Kim, J.H.; Hwang, J.; Kim, J.H.; Kim, T.H.; Arif, A.; Kim, S.Y.; Choi, Y.K.; Lee, C.; Lee, C.H.; Jung, J.U.; Fox, P.L.; Kim, S.; Lee, J.S.; Kim, M.H. Infection-specific phosphorylation of glutamyl-prolyl tRNA synthetase induces antiviral immunity (2016), Nat. Immunol., 17, 1252-1262 .
[Lee 2016b] Lee, J.; Joshi, N.; Pasini, R.; Dobson, R.C.; Allison, J.; Leustek, T. Inhibition of Arabidopsis growth by the allelopathic compound azetidine-2-carboxylate is due to the low amino acid specificity of cytosolic prolyl-tRNA synthetase (2016), Plant J., 88, 236-246 .
[Ravishankar 2016] Ravishankar, S.; Ambady, A.; Swetha, R.G.; Anbarasu, A.; Ramaiah, S.; Sambandamurthy, V.K. Essentiality assessment of cysteinyl and lysyl-tRNA synthetases of Mycobacterium smegmatis (2016), PLoS ONE, 11, e0147188 .
[Jain 2015] Jain, V.; Yogavel, M.; Oshima, Y.; Kikuchi, H.; Touquet, B.; Hakimi, M.A.; Sharma, A. Structure of prolyl-tRNA synthetase-halofuginone complex provides basis for development of drugs against malaria and toxoplasmosis (2015), Structure, 23, 819-829 .